iECH74115_1262: Glycolysis/Gluconeogenesis
Organism: Escherichia coli O157:H7 str. EC4115
22 reactions and 32 genes.

1. Enolase (ENO), EC 4.2.1.11
   D-Glycerate 2-phosphate ⇌ H2O + Phosphoenolpyruvate  (cytosol)
   Genes: eno

2. Pyruvate kinase (PYK), EC 2.7.1.40
   ADP + H+ + Phosphoenolpyruvate → ATP + Pyruvate  (cytosol)
   Genes: pykA or pykF

3. Pyruvate dehydrogenase (PDH), EC 1.8.1.4, 1.2.1.51, 1.2.4.1, 2.3.1.12
   CoA + NAD+ + Pyruvate → Acetyl-CoA + CO2 + NADH  (cytosol)
   Genes: aceE and aceF and lpdA

4. Phosphoenolpyruvate synthase (PPS), EC 2.7.9.2
   ATP + H2O + Pyruvate → AMP + 2 H+ + Phosphoenolpyruvate + Phosphate  (cytosol)
   Genes: ppsA

5. Glucose-1-phosphatase (G1PPpp), EC 3.1.3.10
   D-Glucose 1-phosphate + H2O → D-Glucose + Phosphate  (periplasm)
   Genes: agp

6. Phosphoglycerate mutase (PGM), EC 5.4.2.1, 5.4.2.11, 5.4.2.12
   D-Glycerate 2-phosphate ⇌ 3-Phospho-D-glycerate  (cytosol)
   Genes: gpmI or ECH74115_5911 or gpmA

7. Phosphoglycerate kinase (PGK), EC 2.7.2.3
   3-Phospho-D-glycerate + ATP ⇌ 3-Phospho-D-glyceroyl phosphate + ADP  (cytosol)
   Genes: pgk

8. Glyceraldehyde-3-phosphate dehydrogenase (GAPD), EC 1.2.1.12, 1.2.1.59
   Glyceraldehyde 3-phosphate + NAD+ + Phosphate ⇌ 3-Phospho-D-glyceroyl phosphate + H+ + NADH  (cytosol)
   Genes: gapA

9. Fructose 6-phosphate aldolase (F6PA), EC 4.1.2
   D-Fructose 6-phosphate ⇌ Dihydroxyacetone + Glyceraldehyde 3-phosphate  (cytosol)
   Genes: fsaA or fsaB

10. Fructose-bisphosphate aldolase (FBA), EC 4.1.2.13
   D-Fructose 1,6-bisphosphate ⇌ Dihydroxyacetone phosphate + Glyceraldehyde 3-phosphate  (cytosol)
   Genes: fbaB or ECH74115_2497 or fbaA

11. Triose-phosphate isomerase (TPI), EC 5.3.1.1
   Dihydroxyacetone phosphate ⇌ Glyceraldehyde 3-phosphate  (cytosol)
   Genes: tpiA

12. Fructose-bisphosphatase (FBP), EC 3.1.3.11
   D-Fructose 1,6-bisphosphate + H2O → D-Fructose 6-phosphate + Phosphate  (cytosol)
   Genes: glpX1 or fbp or glpX2

13. Phosphofructokinase (PFK), EC 2.7.1.11
   ATP + D-Fructose 6-phosphate → ADP + D-Fructose 1,6-bisphosphate + H+  (cytosol)
   Genes: pfkA or pfkB

14. Glucose-6-phosphate isomerase (PGI), EC 5.3.1.9
   D-Glucose 6-phosphate ⇌ D-Fructose 6-phosphate  (cytosol)
   Genes: pgi

15. Glucose-6-phosphate phosphatase (G6PP), EC 3.1.3.9, 3.1.3.58
   D-Glucose 6-phosphate + H2O → D-Glucose + Phosphate  (cytosol)
   Genes: supH

16. Hexokinase (D-glucose:ATP) (HEX1), EC 2.7.1.1, 2.7.1.2
   ATP + D-Glucose → ADP + D-Glucose 6-phosphate + H+  (cytosol)
   Genes: glk

17. Glycogen phosphorylase (GLCP)
   Glycogen + Phosphate → D-Glucose 1-phosphate  (cytosol)
   Genes: malP

18. Glucose-1-phosphate adenylyltransferase (GLGC), EC 2.7.7.27
   ATP + D-Glucose 1-phosphate + H+ → ADPglucose + Diphosphate  (cytosol)
   Genes: glgC

19. Glycogen synthase (ADPGlc) (GLCS1), EC 2.4.1.21
   ADPglucose → ADP + Glycogen + H+  (cytosol)
   Genes: glgA

20. 1,4-alpha-glucan branching enzyme (glycogen -> bglycogen) (GLBRAN2), EC 2.4.1.18
   Glycogen → Branching glycogen  (cytosol)
   Genes: glgB

21. Glycogen phosphorylase (GLCP2), EC 2.4.1.1
   Branching glycogen + Phosphate → D-Glucose 1-phosphate  (cytosol)
   Genes: malP

22. Glycogen debranching enzyme (bglycogen -> glycogen) (GLDBRAN2), EC 2.4.1.18
   Branching glycogen → Glycogen  (cytosol)
   Genes: glgX

Genes: eno, fsaA, fsaB, fbaB, ECH74115_2497, fbaA, glpX1, fbp, glpX2, supH, agp, gapA, malP, glgA, glgB, glgX, glgC, aceE, aceF, lpdA, glk, pfkA, pfkB, pgi, pgk, gpmI, ECH74115_5911, gpmA, ppsA, pykA, pykF, tpiA